RHEA:50512: N-terminal amino-acid N(alpha)-acetyltransferase NatA

Enzyme classification: EC 2.3.1.255, N-terminal amino-acid N(alpha)-acetyltransferase NatA
Equation: N-terminal L-cysteinyl-[protein] + acetyl-CoA = N-terminal N(alpha)-acetyl-L-cysteinyl-[protein] + CoA + H(+)
Left side:
- N-terminal L-cysteinyl-[protein]: GENERIC:12707; reactive part N-terminal L-cysteine residue (CHEBI:65250)
- acetyl-CoA [acetyl-CoA(4−)]: CHEBI:57288; formula C23H34N7O17P3S, charge -4; SMILES CC(=O)SCCNC(=O)CCNC(=O)[C@H](O)C(C)(C)COP(=O)([O-])OP(=O)([O-])OC[C@H]1O[C@@H](n2cnc3c(N)ncnc32)[C@H](O)[C@@H]1OP(=O)([O-])[O-]
Right side:
- N-terminal N(alpha)-acetyl-L-cysteinyl-[protein]: GENERIC:12708; reactive part N-terminal N(alpha)-acetyl-L-cysteine residue (CHEBI:133372)
- CoA [coenzyme A(4−)]: CHEBI:57287; formula C21H32N7O16P3S, charge -4; SMILES CC(C)(COP(=O)([O-])OP(=O)([O-])OC[C@H]1O[C@@H](n2cnc3c(N)ncnc32)[C@H](O)[C@@H]1OP(=O)([O-])[O-])[C@@H](O)C(=O)NCCC(=O)NCCS
- H(+) [hydron]: CHEBI:15378; formula H, charge 1; SMILES [H+]
Reaction SMILES (left to right): *C(=O)[C@@H]([NH3+])CS.CC(=O)SCCNC(=O)CCNC(=O)[C@H](O)C(C)(C)COP(=O)([O-])OP(=O)([O-])OC[C@H]1O[C@@H](N2C=NC3=C2N=CN=C3N)[C@H](O)[C@@H]1OP(=O)([O-])[O-]>>*C(=O)[C@H](CS)NC(C)=O.CC(C)(COP(=O)([O-])OP(=O)([O-])OC[C@H]1O[C@@H](N2C=NC3=C2N=CN=C3N)[C@H](O)[C@@H]1OP(=O)([O-])[O-])[C@@H](O)C(=O)NCCC(=O)NCCS.[H+]
Status: approved, chemically balanced.
Gene Ontology function: GO:0004596 protein-N-terminal amino-acid acetyltransferase activity
Cross-references: MetaCyc RXN-17861
Specific form of: an N-terminal L-alpha-aminoacyl-[protein] + acetyl-CoA = N-terminal N(alpha)-acetyl-L-alpha-aminoacyl-[protein] + CoA + H(+) (RHEA:21028)

Enzymes curated in Swiss-Prot (11 proteins, 9 organisms):
- Arabidopsis thaliana (Mouse-ear cress): NAA10, N-terminal acetyltransferase A complex catalytic subunit NAA10 (Q9FKI4; experimental; PMID:25966763)
- Homo sapiens (Human): NAA10, N-alpha-acetyltransferase 10 (P41227; experimental; PMID:15496142, PMID:19420222, PMID:25489052); NAA11, N-alpha-acetyltransferase 11 (Q9BSU3; by similarity)
- Mycobacterium tuberculosis (strain ATCC 25618 / H37Rv): rimI, N-alpha-acetyltransferase RimI (I6YG32; experimental; PMID:27353550)
- Saccharomyces cerevisiae (strain ATCC 204508 / S288c) (Baker's yeast): ARD1, N-terminal acetyltransferase A complex catalytic subunit ARD1 (P07347; experimental; PMID:1600941, PMID:2551674)
- Bos taurus (Bovine): NAA10, N-alpha-acetyltransferase 10 (Q2KI14; by similarity)
- Caenorhabditis elegans: daf-31, N-alpha-acetyltransferase daf-31 (O61219; by similarity)
- Mus musculus (Mouse): Naa11, N-alpha-acetyltransferase 11 (Q3UX61; by similarity); Naa10, N-alpha-acetyltransferase 10 (Q9QY36; by similarity)
- Rattus norvegicus (Rat): Naa11, N-alpha-acetyltransferase 11 (Q4V8K3; by similarity)
- Schizosaccharomyces pombe (strain 972 / ATCC 24843) (Fission yeast): ard1, N-terminal acetyltransferase A complex catalytic subunit ard1 (Q9UTI3; by similarity)

Literature: PMID:12888564, PMID:1600941, PMID:25966763, PMID:14517307, PMID:25987439, PMID:15496142, PMID:2551674, PMID:27353550
